Curated chemical-gene interactions, Comparative Toxicogenomics Database
Organism: organism not stated

The compound binds to protein:
- PDE4D (PMID 23871879)

Compound: puag-haad (MeSH C034912)
